MNXR149476: ent-kaur-16-en-19-oate,[reduced NADPH---hemoprotein reductase]:oxygen oxidoreductase (hydroxylating)

Reaction: [Reduced NADPH---hemoprotein reductase] (MNXM728239) + ent-7alpha-hydroxykaur-16-en-19-oate (MNXM731920) + O2 (MNXM735438) = [Oxidized NADPH---hemoprotein reductase] (MNXM729103) + (1R,2S,4R,8S,9S,12R)-2-Formyl-4,8-dimethyl-13-methylidenetetracyclo[10.2.1.01,9.03,8]pentadecane-4-carboxylic acid (MNXM729721) + 2 H2O (WATER)
Not balanced or not checked.
EC numbers: 1.14.14.107 (ent-kaurenoic acid monooxygenase)

The same reaction in each source database:
- KEGG R06295 (ent-kaur-16-en-19-oate,[reduced NADPH---hemoprotein reductase]:oxygen oxidoreductase (hydroxylating)): ent-7alpha-Hydroxykaur-16-en-19-oic acid + [Reduced NADPH---hemoprotein reductase] + Oxygen <=> Gibberellin A12 aldehyde + [Oxidized NADPH---hemoprotein reductase] + 2 H2O
